EC 2.7.1.165: glycerate 2-kinase (BRENDA) (part 1 of 2)
Reaction: ATP + D-glycerate = ADP + 2-phospho-D-glycerate
Class: Transferases > Transferring phosphorus-containing groups > Phosphotransferases with an alcohol group as acceptor
Synonyms: 2-PGA forming glycerate kinase, class II GK, class II glycerate kinase, D-glycerate kinase, D-glycerate-2-kinase, EcoGK1, garK, GCK, glxK, glycerate kinase, glycerate kinase (2-phosphoglycerate forming), Glyctk, GLYK, More, slr1840, Sso-GK, SSO0666, SynGK, Ta0453
BRENDA pathways: Entner Doudoroff pathway; degradation of sugar acids; glycolate and glyoxylate degradation; serine metabolism
KEGG pathways: Biosynthesis of secondary metabolites; Glycerolipid metabolism; Glycine, serine and threonine metabolism; Glyoxylate and dicarboxylate metabolism; Methane metabolism; Microbial metabolism in diverse environments; Pentose phosphate pathway
MetaCyc pathways: 2-O-alpha-mannosyl-D-glycerate degradation; 2-deoxy-D-ribose degradation II; D-galactarate degradation I; D-glucarate degradation I; Entner-Doudoroff pathway II (non-phosphorylative); formaldehyde assimilation I (serine pathway); glycolate and glyoxylate degradation I; photorespiration I; photorespiration II; photorespiration III

Protein in Pyrococcus horikoshii: gck (O58231) [Liu 2007]
Substrates and products in Pyrococcus horikoshii: ADP + (R)-glycerate -> AMP + 3-phospho-(R)-glycerate (at 32% of the activity with ATP) [Liu 2007]; ADP + (R)-glycerate -> AMP + 2-phospho-(R)-glycerate (32% of the activity with ATP) [Liu 2007]; ATP + (R)-glycerate -> ADP + 3-phospho-(R)-glycerate [Liu 2007]; ATP + (R)-glycerate -> ADP + 2-phospho-(R)-glycerate [Liu 2007]; ATP + D-glycerate -> ADP + 2-phospho-D-glycerate [Liu 2007]; CTP + (R)-glycerate -> CDP + 3-phospho-(R)-glycerate (at 73% of the activity with ATP) [Liu 2007]; CTP + (R)-glycerate -> CDP + 2-phospho-(R)-glycerate (73% of the activity with ATP) [Liu 2007]; diphosphate + (R)-glycerate -> phosphate + 3-phospho-(R)-glycerate (at 112% of the activity with ATP) [Liu 2007]; diphosphate + (R)-glycerate -> phosphate + 2-phospho-(R)-glycerate (112% of the activity with ATP) [Liu 2007]; GTP + (R)-glycerate -> GDP + 3-phospho-(R)-glycerate (at 64% of the activity with ATP) [Liu 2007]; GTP + (R)-glycerate -> GDP + 2-phospho-(R)-glycerate (64% of the activity with ATP) [Liu 2007]; AMP is not a substrate [Liu 2007]; UTP + (R)-glycerate -> UDP + 3-phospho-(R)-glycerate (at 29% of the activity with ATP) [Liu 2007]; UTP + (R)-glycerate -> UDP + 2-phospho-(R)-glycerate (29% of the activity with ATP) [Liu 2007]
Cofactors in Pyrococcus horikoshii: ATP [Liu 2007]
Metals and ions in Pyrococcus horikoshii: Co2+ (10 mM, 68% of the activity with Mg2+) [Liu 2007]; K+ (7.94fold increase of activity at 50 mM) [Liu 2007]; K+ (50 mM, 7.9fold activation) [Liu 2007]; Li+ (2.28fold increase of activity at 50 mM) [Liu 2007]; Li+ (50 mM, 2.3fold activation) [Liu 2007]; Mg2+ (10 mM, required for activity) [Liu 2007]; Mg2+ (no activity is observed in the absence of divalent metal ion and maximal activity is observed in the presence of Mg2+ (10 mM)) [Liu 2007]; Mn2+ (10 mM, 76% of the activity with Mg2+) [Liu 2007]; when Mn2+, Co2+, Ca2+, Sr2+ and Ni2+ is substituted for Mg2+, respectively, Mn2+, Co2+ and Ni2+ show 76, 68 and 11% activity of that for Mg2+ [Liu 2007]; Na+ (3.49fold increase of activity at 50 mM) [Liu 2007]; Na+ (50 mM, 3.5fold activation) [Liu 2007]; NH4+ (7.83fold increase of activity at 50 mM) [Liu 2007]; NH4+ (50 mM, 7.8fold activation) [Liu 2007]; Ni2+ (10 mM, 11% of the activity with Mg2+) [Liu 2007]
Activators (+) in Pyrococcus horikoshii: 50 mM NaN3, 10 mM phenylmethyl sulfonylfluoride, and H2O2 have no obvious effect on the enzymatic activity [Liu 2007]
Inhibitors (-) in Pyrococcus horikoshii: CuCl2 (1 mM, 61% inhibition; 61% inhibition at 1 mM) [Liu 2007]; HgCl2 (11% inhibition at 1 mM; 1 mM, 11% inhibition) [Liu 2007]; resistant to the urea, ethanol, 2-propanol, n-butanol and DMSO (10% v/v each) [Liu 2007]
KM in Pyrococcus horikoshii: 0.044 mM for D-glycerate [Liu 2007]; 0.044 mM for (R)-glycerate (the reaction mixture contains 1 mM (R)-glycerate, 1 mM ATP, 10 mM MgCl2, 0.3 mM NADH, 1 mM phosphoenolpyruvate, 10 nM purified glycerate kinase, 3.5 units pyruvate kinase and 5 units lactate dehydrogenase in 50 mM potassium phosphate (pH 7.0), at 45°C) [Liu 2007]; 0.102 mM for ATP [Liu 2007]; 0.102 mM for ATP (the reaction mixture contains 1 mM (R)-glycerate, 1 mM ATP, 10 mM MgCl2, 0.3 mM NADH, 1 mM phosphoenolpyruvate, 10 nM purified glycerate kinase, 3.5 units pyruvate kinase and 5 units lactate dehydrogenase in 50 mM potassium phosphate (pH 7.0), at 45°C) [Liu 2007]
kcat in Pyrococcus horikoshii: 360 s-1 for (R)-glycerate (the reaction mixture contains 1 mM (R)-glycerate, 1 mM ATP, 10 mM MgCl2, 0.3 mM NADH, 1 mM phosphoenolpyruvate, 10 nM purified glycerate kinase, 3.5 units pyruvate kinase and 5 units lactate dehydrogenase in 50 mM potassium phosphate (pH 7.0), at 45°C) [Liu 2007]; 489.2 s-1 for D-glycerate [Liu 2007]; 500.6 s-1 for ATP [Liu 2007]
Subunits in Pyrococcus horikoshii: dimer (2 * 47000, SDS-PAGE) [Liu 2007]; dimer (2 * 50000, gel filtration) [Liu 2007]
Molecular weight in Pyrococcus horikoshii: 47000 Da (SDS-PAGE) [Liu 2007]; 47000 Da (2 * 47000, SDS-PAGE) [Liu 2007]; 47400 Da (calculated from amino acid sequence) [Liu 2007]; 50000 Da (2 * 50000, gel filtration) [Liu 2007]; 100000 Da (gel filtration) [Liu 2007]
pH optimum in Pyrococcus horikoshii: 7 [Liu 2007]
pH range in Pyrococcus horikoshii: 6-10 (50% of maximal activity at pH 6.0 and 10.0) [Liu 2007]
Temperature optimum in Pyrococcus horikoshii: 45 °C [Liu 2007]
Temperature range in Pyrococcus horikoshii: 30-50 °C (strong activity at 30-50°C) [Liu 2007]; 45-100 °C (45°C: optimum, 100°C: about 50% of maximal activity) [Liu 2007]
pH stability in Pyrococcus horikoshii: 6-10 (half of the maximum activity remains at pH 6-10) [Liu 2007]
Thermal stability in Pyrococcus horikoshii: 90 °C (12 h, no loss of activity) [Liu 2007]; 100 °C (about half of the maximal activity remains at 100°C) [Liu 2007]
Storage in Pyrococcus horikoshii: 90°C, 50 mM Tris-HCl and 100 mM NaCl buffer (pH 8.0), 12 h, almost no loss of activity [Liu 2007]
Organic solvents in Pyrococcus horikoshii: 2-propanol (resistant to) [Liu 2007]; DMSO (resistant to) [Liu 2007]; Ethanol (resistant to) [Liu 2007]; n-Butanol (resistant to) [Liu 2007]; urea (resistant to) [Liu 2007]
Cloning in Pyrococcus horikoshii: expressed in Escherichia coli [Liu 2007]
Purification in Pyrococcus horikoshii: nickel affinity chromatography, HiTrap Q ion exchange chromatography, and SephacrylTM S-200 HR gel filtration [Liu 2007]
Names used in Pyrococcus horikoshii: 2-PGA forming glycerate kinase [Liu 2007]

Protein in Sulfurisphaera tokodaii: gck (Q96YZ3) [Liu 2009]
Natural substrates and products in Sulfurisphaera tokodaii: ATP + (R)-glycerate -> ADP + 2-phospho-(R)-glycerate (key enzyme in the Entner-Doudoroff pathway in archaea) [Liu 2009]
Substrates and products in Sulfurisphaera tokodaii: ADP + (R)-glycerate -> AMP + 2-phospho-(R)-glycerate (76% of the activity with GTP) [Liu 2009]; ADP + D-glycerate -> AMP + 2-phospho-D-glycerate (76% activity compared to GTP) [Liu 2009]; AMP + (R)-glycerate -> adenosine + 2-phospho-(R)-glycerate (54% of the activity with GTP) [Liu 2009]; AMP + D-glycerate -> adenosine + 2-phospho-D-glycerate (54% activity compared to GTP) [Liu 2009]; ATP + (R)-glycerate -> ADP + 2-phospho-(R)-glycerate (92% of the activity with GTP) [Liu 2009]; ATP + D-glycerate -> ADP + 2-phospho-D-glycerate (92% activity compared to GTP) [Liu 2009]; CTP + (R)-glycerate -> CDP + 2-phospho-(R)-glycerate (87% of the activity with GTP) [Liu 2009]; CTP + D-glycerate -> CDP + 2-phospho-D-glycerate (87% activity compared to GTP) [Liu 2009]; diphosphate + (R)-glycerate -> phosphate + 2-phospho-(R)-glycerate (63% of the activity with ATP) [Liu 2009]; diphosphate + D-glycerate -> phosphate + 2-phospho-D-glycerate (63% activity compared to GTP) [Liu 2009]; GTP + (R)-glycerate -> GDP + 2-phospho-(R)-glycerate [Liu 2009]; GTP + D-glycerate -> GDP + 2-phospho-D-glycerate (100% activity towards GTP) [Liu 2009]; UTP + (R)-glycerate -> UDP + 2-phospho-(R)-glycerate (81% of the activity with GTP) [Liu 2009]; UTP + D-glycerate -> UDP + 2-phospho-D-glycerate (81% activity compared to GTP) [Liu 2009]
Cofactors in Sulfurisphaera tokodaii: ATP [Liu 2009]
Metals and ions in Sulfurisphaera tokodaii: Ca2+ (divalent metal ion required, Ca2+ (10 mM) shows 85% of the activity compared to Mg2+) [Liu 2009]; Co2+ (divalent metal ion required, maximal activity in presence of Co2+ or Mg2+ (10 mM)) [Liu 2009]; Co2+ (106% activity in the presence of 10 mM Co2+ compared to Mg2+) [Liu 2009]; Mg2+ (divalent metal ion required, maximal activity in presence of Co2+ or Mg2+ (10 mM)) [Liu 2009]; Mg2+ (100% activity in the presence of 10 mM) [Liu 2009]; Mn2+ (divalent metal ion required, Mn2+ (10 mM) shows 93% of the activity compared to Mg2+) [Liu 2009]; monovalent metal ions have no effect on the enzyme activity [Liu 2009]; Ni2+ (divalent metal ion required, Ni2+ (10 mM) shows 68% of the activity compared to Mg2+) [Liu 2009]; Sr2+ (divalent metal ion required, Sr2+ (10 mM) shows 79% of the activity compared to Mg2+) [Liu 2009]; Zn2+ (divalent metal ion required, Zn2+ (10 mM) shows 84% of the activity compared to Mg2+) [Liu 2009]
Inhibitors (-) in Sulfurisphaera tokodaii: 2-propanol (10% v/v, less than 65% inhibition; less than 65% activity in the presence of 10% (v/v)) [Liu 2009]; Ca2+ (85% activity in the presence of 10 mM Ca2+ compared to Mg2+) [Liu 2009]; ethanol (10% v/v, less than 65% inhibition; less than 65% activity in the presence of 10% (v/v)) [Liu 2009]; guanidine hydrochloride (85% residual activity at 1 M guanidine hydrochloride) [Liu 2009]; Mn2+ (93% activity in the presence of 10 mM Mn2+ compared to Mg2+) [Liu 2009]; n-butanol (10% v/v, less than 65% inhibition; less than 65% activity in the presence of 10% (v/v)) [Liu 2009]; Ni2+ (68% activity in the presence of 10 mM Ni2+ compared to Mg2+) [Liu 2009]; Phenylmethylsulfonylfluoride (less than 30% residual activity at 10 mM) [Liu 2009]; PMSF (10 mM, more than 70% inhibition) [Liu 2009]; SDS (10 mM, more than 60% inhibition; less than 40% residual activity at 10 mM) [Liu 2009]; Sodium fluoride (65% residual activity at 1 M sodium fluoride) [Liu 2009]; Sr2+ (79% activity in the presence of 10 mM Sr2+ compared to Mg2+) [Liu 2009]; Zn2+ (84% activity in the presence of 10 mM Zn2+ compared to Mg2+) [Liu 2009]
Subunits in Sulfurisphaera tokodaii: homodimer (2 * 45000, SDS-PAGE) [Liu 2009]
Molecular weight in Sulfurisphaera tokodaii: 45000 Da (2 * 45000, SDS-PAGE) [Liu 2009]; 80000 Da (gel filtration) [Liu 2009]
pH optimum in Sulfurisphaera tokodaii: 4.5 [Liu 2009]
pH range in Sulfurisphaera tokodaii: 3-9 (pH 3: about 85% of maximal activity, pH 9.0: about 50% of maximal activity) [Liu 2009]
Temperature optimum in Sulfurisphaera tokodaii: 90 °C [Liu 2009]
Temperature range in Sulfurisphaera tokodaii: 70-100 °C [Liu 2009]; 70-100 °C (70°C: about 60% of maximal activity, 100°C: about 85% of maximal activity) [Liu 2009]
Thermal stability in Sulfurisphaera tokodaii: 100 °C (12 h, more than 85% of the activity remains) [Liu 2009]; 100 °C (the enzyme activity shows no obvious decrease even after heat-treatment at 100°C for 12 h and most of the optimum activity (more than 85%) remains) [Liu 2009]
Stability in Sulfurisphaera tokodaii: resistant to the 1 mM guanidine hydrochloride (85% of the original activity) and 1 mM NaF (65% of original activity) relatively stable in 10 mM MnCl2, CoSO4, CaCl2, SrCl2, NiCl2, CuCl2, HgCl2 [Liu 2009]
Cloning in Sulfurisphaera tokodaii: expressed in Escherichia coli [Liu 2009]; expressed in Escherichia coli BL21(DE3) cells [Liu 2009]
Purification in Sulfurisphaera tokodaii: Ni-NTA column chromatography [Liu 2009]; recombinant enzyme [Liu 2009]

Protein in Thermoproteus tenax: studied in [Kehrer 2007a]; Q703V9 [Kehrer 2007b]
Natural substrates and products in Thermoproteus tenax: ATP + (R)-glycerate -> ADP + 2-phospho-(R)-glycerate (enzyme of the branched Entner-Doudoroff pathway) [Kehrer 2007b]
Substrates and products in Thermoproteus tenax: ATP + (R)-glycerate -> ADP + 3-phospho-(R)-glycerate [Kehrer 2007a]; ATP can be partially replaced by GTP, CTP, TTP and UTP (16%, 20%, 16%, and 10% activity, respectively) [Kehrer 2007a]; L-glycerate, galactonate, gluconate, malate, pyruvate, lactate, glyceraldehyde, glycerol, serine, 3-phosphoglycerate, ADP, diphosphate, polyphosphate, and glyceraldehyde 3-phosphate are no substrates [Kehrer 2007a]; ATP + (R)-glycerate -> ADP + 2-phospho-(R)-glycerate [Kehrer 2007b]; CTP + (R)-glycerate -> CDP + 2-phospho-(R)-glycerate (16% of the activity with ATP) [Kehrer 2007b]; GTP + (R)-glycerate -> GDP + 2-phospho-(R)-glycerate (20% of the activity with ATP) [Kehrer 2007b]; no activity is observed with ADP, diphosphate and polyphosphates [Kehrer 2007b]; TTP + (R)-glycerate -> TDP + 2-phospho-(R)-glycerate (16% of the activity with ATP) [Kehrer 2007b]; UTP + (R)-glycerate -> UDP + 2-phospho-(R)-glycerate (10% of the activity with ATP) [Kehrer 2007b]
Cofactors in Thermoproteus tenax: ATP [Kehrer 2007a]
Metals and ions in Thermoproteus tenax: Mg2+ (20 mM, required for highest activity) [Kehrer 2007a]; Co2+, Mn2+, and Ni2+ (all 5 mM), and Ca2+ (2 mM) can partially replace Mg2+ (56%, 59%, 30% and 15% activity, respectively) [Kehrer 2007a]; K+ and NH4+ do not stimulate activity [Kehrer 2007a]; no activity is detected in the presence of Cu2+ and Fe2+ at 0.2, 2, 5 and 20 mM [Kehrer 2007a]; Ca2+ (15% of the activity with Mg2+) [Kehrer 2007b]; Co2+ (56% of the activity with Mg2+) [Kehrer 2007b]; Mg2+ (highest activity is observed in presence of 20 mM Mg2+) [Kehrer 2007b]; Mn2+ (59% of the activity with Mg2+) [Kehrer 2007b]; no activity is detected in the presence of Cu2+ and Fe2+ at 0.2, 2, 5 and 20 mM, respectively [Kehrer 2007b]; Ni2+ (30% of the activity with Mg2+) [Kehrer 2007b]
Activators (+) in Thermoproteus tenax: no increased activity in the presence of AMP, glucose, glucose 6-phosphate, fructose 1,6-bisphosphate, fructose 6-phosphate, dihydroxyacetone phosphate, glyceraldehyde-3-phosphate, 3-phosphoglycerate, lactate, galactonate, gluconate, 2-keto-3-deoxygluconate, glucose 1-phosphate, citrate, isocitrate, alpha-ketoglutarate, succinate, fumarate, or malate [Kehrer 2007a]
Inhibitors (-) in Thermoproteus tenax: (R)-glycerate (substrate inhibition is observed at higher glycerate concentrations) [Kehrer 2007a]; ADP (1 mM, 91.8% activity loss, at non-saturating concentrations of ATP, competitive inhibition) [Kehrer 2007a]; EDTA (40 mM) [Kehrer 2007a, Kehrer 2007b]; (R)-glycerate (substrate inhibition at high glycerate concentrations) [Kehrer 2007b]; ADP (competitive inhibition) [Kehrer 2007b]
KM in Thermoproteus tenax: 0.02 mM for (R)-glycerate (at 70°C) [Kehrer 2007a]; 0.03 mM for ATP (at 70°C) [Kehrer 2007a]; 0.02 mM for (R)-glycerate [Kehrer 2007b]; 0.03 mM for ATP [Kehrer 2007b]
kcat in Thermoproteus tenax: 3.1 s-1 for ATP [Kehrer 2007b]; 3.6 s-1 for D-glycerate [Kehrer 2007b]
Subunits in Thermoproteus tenax: monomer (1 * 48300, gel filtration) [Kehrer 2007a]; monomer (1 * 44000, SDS-PAGE) [Kehrer 2007b]
Molecular weight in Thermoproteus tenax: 42400 Da (calculated from amino acid sequence) [Kehrer 2007a]; 44000 Da (SDS-PAGE, denatured enzyme) [Kehrer 2007a]; 48300 Da (native enzyme, HiLoad 26/60 Superdex 200 prep grade column gel filtration) [Kehrer 2007a]; 44000 Da (1 * 44000, SDS-PAGE) [Kehrer 2007b]; 48300 Da (gel filtration) [Kehrer 2007b]
Temperature optimum in Thermoproteus tenax: 90 °C [Kehrer 2007a, Kehrer 2007b]
Temperature range in Thermoproteus tenax: 50-90 °C (50°C: 15% of maximal activity, 70°C: 55% of maximal activity, 90°C: maximal activity) [Kehrer 2007b]
Thermal stability in Thermoproteus tenax: 50 °C (at 50°C 15% residual activity) [Kehrer 2007a]; 70 °C (at 70°C 55% residual activity) [Kehrer 2007a]
Cloning in Thermoproteus tenax: expressed in Escherichia coli BL21 (DE3) cells [Kehrer 2007a]; expression in Escherichia coli [Kehrer 2007b]
Purification in Thermoproteus tenax: Q-sepharose column chromatography, phenyl sepharose column chromatography, and HiLoad 26/60 Superdex 200 prep grade gel filtration [Kehrer 2007a]
Names used in Thermoproteus tenax: member of the multi-organism fragment with rich leucine kinase family [Kehrer 2007a]; garK [Kehrer 2007b]

Protein in Thermoplasma acidophilum: Ta0453 (Q9HKZ0) [Noh 2006]
Substrates and products in Thermoplasma acidophilum: ATP + (R)-glycerate -> ADP + 3-phospho-(R)-glycerate [Noh 2006]; ATP + D-glycerate -> ADP + 2-phospho-D-glycerate (no activity with DL-glyceraldehyde, 2-phospho-D-glycerate, 3-phospho-D-glycerate or L-tartrate. Activity with D-gluconate or glycerol at 5% of the activity compared to D-glycerate. Specificity for ATP as a phosphate donor. GTP, CTP, and UTP exhibit 0~4% of the activity of ATP) [Noh 2006]; GTP, CTP, UTP, D-glucose, D-gluconate, glycerol, D-fructose, DL-glyceraldehyde, D-ribose, D-xylose, 2-phospho-D-glycerate, 3-phospho-D-glycerate, and L-tartrate are no substrates [Noh 2006]
Cofactors in Thermoplasma acidophilum: ATP [Noh 2006]
Metals and ions in Thermoplasma acidophilum: Co2+ (10 mM, can substitute for Mg2+, activity is 8% of the activity activated by Mg2+) [Noh 2006]; Mg2+ (required) [Noh 2006]; Mg2+ (10 mM, required for activity) [Noh 2006]; Mn2+ (10 mM, can substitute for Mg2+, activity is 10% of the activity activated by Mg2+) [Noh 2006]; when divalent metal ions, such as Mn2+, Co2+, Ni2+, Zn2+, Ca2+, and Sr2+, are substituted for Mg2+, the enzyme activity is less than 10% of that obtained in the presence of Mg2+ [Noh 2006]
Inhibitors (-) in Thermoplasma acidophilum: Ca2+ [Noh 2006]
KM in Thermoplasma acidophilum: 0.32 mM for ATP (pH 8.0, 55°C) [Noh 2006]; 0.32 mM for ATP (in 100 mM Tris-HCl (pH 8), 5 mM EGTA, 1 mM (R)-glycerate, 1 mM ATP, 10 mM MgCl2, at 55°C) [Noh 2006]; 0.56 mM for D-glycerate (pH 8.0, 55°C) [Noh 2006]; 0.56 mM for (R)-glycerate (in 100 mM Tris-HCl (pH 8), 5 mM EGTA, 1 mM (R)-glycerate, 1 mM ATP, 10 mM MgCl2, at 55°C) [Noh 2006]
Specific activity in Thermoplasma acidophilum: 0.16 µmol/min/mg (crude extract, using (R)-glycerate as a substrate, at pH 8.0) [Noh 2006]; 118 µmol/min/mg (after 747fold purification, using (R)-glycerate as a substrate, at pH 8.0) [Noh 2006]; 118 µmol/min/mg (pH 8.0, 55°C) [Noh 2006]
Subunits in Thermoplasma acidophilum: monomer (1 * 45000, SDS-PAGE) [Noh 2006]; monomer (1 * 49000, SDS-PAGE, native enzyme) [Noh 2006]; monomer (1 * 42992, calculated from sequence) [Noh 2006]
Molecular weight in Thermoplasma acidophilum: 42992 Da (1 * 42992, calculated from sequence) [Noh 2006]; 45000 Da (SDS-PAGE, denatured enzyme) [Noh 2006]; 45000 Da (1 * 45000, SDS-PAGE) [Noh 2006]; 45820 Da (calculated from amino acid sequence) [Noh 2006]; 49000 Da (SDS-PAGE, native enzyme) [Noh 2006]; 49300 Da (gel filtration) [Noh 2006]; 49300 Da (Sephacryl S-200 column gel filtration) [Noh 2006]
pH optimum in Thermoplasma acidophilum: 8 (assay at) [Noh 2006]
Temperature optimum in Thermoplasma acidophilum: 55 °C (assay at) [Noh 2006]; 70 °C [Noh 2006]
Temperature range in Thermoplasma acidophilum: 20-85 °C (20°C: about 40% of maximal activity, 85°C: about 50% of maximal activity) [Noh 2006]; 70-80 °C (activity decreases rapidly at temperatures above 80°C, but slowly at temperatures below 70°C) [Noh 2006]
Thermal stability in Thermoplasma acidophilum: 70-80 °C (exhibits excellent thermal stability at 70°C, activity decreases rapidly at temperatures above 80°C, but slowly at temperatures below 70°C, at temperatures up to 75°C, glycerate kinase is stable for over 2 h but at 78°C its activity is reduced to less than 50% in one hour, and at 80°C its activity diminishes rapidly, with less than 5% of its initial activity remaining after 20 min) [Noh 2006]; 75 °C (stable for over 2 h) [Noh 2006]; 78 °C (1 h, activity is reduced to less than 50%) [Noh 2006]; 80 °C (less than 5% of its initial activity remaining after 20 min) [Noh 2006]
Storage in Thermoplasma acidophilum: 75°C, 100 mM Tris-HCl (pH 8), over 2 h, no loss of activity [Noh 2006]; 78°C, 100 mM Tris-HCl (pH 8), 1 h, 50% loss of activity [Noh 2006]; 80°C, 100 mM Tris-HCl (pH 8), 20 min, 95% loss of activity [Noh 2006]
Purification in Thermoplasma acidophilum: DEAE Sepharose column chromatography, Q-Sepharose column chromatography, Phenyl-Sepharose column chromatography, and Affi-gel blue column chromatography [Noh 2006]
Names used in Thermoplasma acidophilum: Ta0453 (locus name) [Noh 2006]

Protein in Saccharolobus solfataricus: studied in [Noh 2006]; SSO0666 (Q7LXP1) [Kouril 2013]
Natural substrates and products in Saccharolobus solfataricus: ATP + D-glycerate -> ADP + 2-phospho-D-glycerate (a key enzyme in the nonphosphorylative Entner-Doudoroff pathway in archaea. The glycerate kinase, with its unusual regulatory properties, seems to play a major role in controlling the flux between the glycolytic nonphosphorylative Entner-Doudoroff and the glycolytic/gluconeogenetic semiphosphorylative Entner-Doudoroff pathway) [Kouril 2013]
Substrates and products in Saccharolobus solfataricus: ATP + D-glycerate -> ADP + 2-phospho-D-glycerate [Noh 2006]; ATP + D-glycerate -> ADP + 2-phospho-D-glycerate (specific substrate) [Kouril 2013]; ATP + D-glycerate -> ADP + 2-phospho-D-glycerate (the enzyme is specific for D-glycerate. The enzyme shows cooperativity by D-glycerate and ATP. A good fit achieved from the kinetic model to the experimental data suggests a mechanism where two glycerate molecules bind to glycerate kinase and are converted to product, while a third binding site appears to be inhibitory. The model suggests that the inhibition appears to be due to the formation of an additional complex with very low activity at 80°C) [Kouril 2013]
Metals and ions in Saccharolobus solfataricus: Mg2+ (dependent on) [Kouril 2013]
Inhibitors (-) in Saccharolobus solfataricus: ATP (weak substrate inhibition) [Kouril 2013]; D-glycerate (substrate inhibition; substrate inhibition at glycerate concentrations higher than 2 mM at 80°C, above 2 mM at 70°C and 5 mM at 65°C) [Kouril 2013]
Ki in Saccharolobus solfataricus: 0.1 mM for D-glycerate (in 100 mM HEPES/KOH, pH 7.0, at 37°C) [Kouril 2013]; 0.1 mM for D-glycerate (pH 6.5, 80°C) [Kouril 2013]; 61 mM for ATP (in 100 mM HEPES/KOH, pH 7.0, at 37°C) [Kouril 2013]; 61 mM for ATP (pH 6.5, 80°C) [Kouril 2013]
kcat in Saccharolobus solfataricus: 24.5 s-1 for D-glycerate (in 100 mM HEPES/KOH, pH 7.0, at 37°C) [Kouril 2013]; 24.5 s-1 for D-glycerate (pH 6.5, 80°C, Hill equation) [Kouril 2013]; 28.8 s-1 for ATP (in 100 mM HEPES/KOH, pH 7.0, at 37°C) [Kouril 2013]; 28.8 s-1 for ATP (pH 6.5, 80°C, MichaelisMenten equation) [Kouril 2013]; 35.1 s-1 for ATP (pH 6.5, 80°C, substrate-inhibition model) [Kouril 2013]; 533.3 s-1 for D-glycerate (pH 6.5, 80°C, kinetic model) [Kouril 2013]
Function in Saccharolobus solfataricus: metabolism (the enzyme plays a major role in controlling the flux between the glycolytic non-phosphorylative-Entner-Doudoroff and the glycolytic/gluconeogenetic semiphosphorylative Entner-Doudoroff pathway) [Kouril 2013]
Subunits in Saccharolobus solfataricus: homodimer (2 * 49000, SDS-PAGE) [Kouril 2013]; homodimer (2 * 44400, calculated from amino acid sequence) [Kouril 2013]; homodimer (2 * 44400, calculated from sequence) [Kouril 2013]
Molecular weight in Saccharolobus solfataricus: 44400 Da (2 * 44400, calculated from amino acid sequence) [Kouril 2013]; 44400 Da (2 * 44400, calculated from sequence) [Kouril 2013]; 49000 Da (2 * 49000, SDS-PAGE) [Kouril 2013]; 90000 Da (gel filtration) [Kouril 2013]
pH optimum in Saccharolobus solfataricus: 8 (assay at) [Noh 2006]
Temperature optimum in Saccharolobus solfataricus: 75 °C (assay at) [Noh 2006]; 80 °C [Kouril 2013]
Cloning in Saccharolobus solfataricus: expressed in Escherichia coli BL21(DE3)-RIL cells [Kouril 2013]; expression in Escherichia coli [Kouril 2013]
Purification in Saccharolobus solfataricus: UNO Q-12 column chromatography and Superdex 200 gel filtration [Kouril 2013]
Names used in Saccharolobus solfataricus: class II glycerate kinase [Kouril 2013]; glycerate kinase [Kouril 2013]; Sso-GK [Kouril 2013]; SSO0666 [Kouril 2013]

Protein in Hyphomicrobium methylovorum: GM2 [Yoshida 1992]
Substrates and products in Hyphomicrobium methylovorum: ATP + (R)-glycerate => ADP + 3-phospho-(R)-glycerate (activity towards L-glycerate is 13% of that towards D-glycerate; product: 2-phosphoglycerate) [Yoshida 1992]; CTP + (R)-glycerate -> CDP + 3-phospho-(R)-glycerate (at 59% of the activity with ATP) [Yoshida 1992]; GTP + (R)-glycerate -> GDP + 3-phospho-(R)-glycerate (at 59% of the activity with ATP) [Yoshida 1992]; UTP + (R)-glycerate -> UDP + 3-phospho-(R)-glycerate (at 64% of the activity with ATP) [Yoshida 1992]
Metals and ions in Hyphomicrobium methylovorum: Co2+ (10 mM, 75% of the activity with Mg2+) [Yoshida 1992]; K+ (50 mM, high stimulation) [Yoshida 1992]; Mg2+ (required) [Yoshida 1992]; Mg2+ (10 mM, activates) [Yoshida 1992]; Mn2+ (10 mM, 72% of the activity with 10 mM Mg2+) [Yoshida 1992]; NH4+ (50 mM, high stimulation) [Yoshida 1992]; Ni2+ (stimulates, 10 mM, 29% of the activity with Mg2+) [Yoshida 1992]
Inhibitors (-) in Hyphomicrobium methylovorum: 2,3-diphospho-D-glycerate [Yoshida 1992]; 3-phosphoglycerate [Yoshida 1992]; AgNO3 [Yoshida 1992]; CuCl2 [Yoshida 1992]; HgCl2 [Yoshida 1992]; Hydroxypyruvate [Yoshida 1992]; L-Glycerate [Yoshida 1992]; p-chloromercuribenzoate [Yoshida 1992]
KM in Hyphomicrobium methylovorum: 0.13 mM for ATP (cosubstrate D-glycerate, at pH 7.0, 30°C) [Yoshida 1992]
Specific activity in Hyphomicrobium methylovorum: 181 µmol/min/mg (pH 7.0, 30°C) [Yoshida 1992]
Subunits in Hyphomicrobium methylovorum: monomer (1 * 52000, SDS-PAGE) [Yoshida 1992]
Molecular weight in Hyphomicrobium methylovorum: 41000-48000 Da (gel filtration) [Yoshida 1992]; 52000 Da (1 * 52000, SDS-PAGE) [Yoshida 1992]
pH optimum in Hyphomicrobium methylovorum: 8 [Yoshida 1992]
Temperature optimum in Hyphomicrobium methylovorum: 50 °C [Yoshida 1992]
pH stability in Hyphomicrobium methylovorum: 6-10 (30°C, 30 min, stable) [Yoshida 1992]
Thermal stability in Hyphomicrobium methylovorum: 35 °C (30 min, stable) [Yoshida 1992]; 40 °C (30 min, 14.3% loss of activity) [Yoshida 1992]; 50 °C (30 min, 52.4% loss of activity) [Yoshida 1992]; 60 °C (30 min, 87.3% loss of activity) [Yoshida 1992]; 70 °C (30 min, 100% loss of activity) [Yoshida 1992]

Protein in Thermotoga maritima: TM_1585 (Q9X1S1) [Schwarzenbacher 2006, Hardt 2017]
Natural substrates and products in Thermotoga maritima: ATP + D-glycerate -> ADP + 2-phospho-(R)-glycerate [Hardt 2017]
Substrates and products in Thermotoga maritima: ATP + D-glycerate -> ADP + 2-phospho-(R)-glycerate (the enzyme shows selectivity and excellent enantioselectivity towards phosphorylation of the D-enantiomer of glyceric acid) [Hardt 2017]; biocatalytic phosphorylations catalyzed by recombinant glycerate-2-kinase are detected with quantitative 31P NMR spectroscopy using a phosphoenolpyruvate (PEP)/pyruvate kinase system for ATP regeneration, starting with racemic and the enantiopure D- and L-glycerate as substrate. Nearly 100% conversion of D-glycerate to D-glycerate-2-phosphate is observed. No activity with pure L-glycerate as substrate, DL-glycerate gives a 50% conversion with excellent enantioselectivity. Optimization of the reaction system for the biocatalytic phosphorylation of D-glyceric acid, upscaling, overview [Hardt 2017]
Metals and ions in Thermotoga maritima: Mg2+ (required) [Hardt 2017]
KM in Thermotoga maritima: Michaelis-Menten kinetics [Hardt 2017]; 0.13 mM for D-glycerate (recombinant enzyme, pH 7.0, 37°C) [Hardt 2017]
kcat in Thermotoga maritima: 0.054 s-1 for D-glycerate (recombinant enzyme, pH 7.0, 37°C) [Hardt 2017]
kcat/KM in Thermotoga maritima: 0.415 mM-1 s-1 for D-glycerate (recombinant enzyme, pH 7.0, 37°C) [Hardt 2017]
Function in Thermotoga maritima: metabolism (the enzyme is part of the Entner-Doudoroff pathway II (non-phosphorylative)) [Schwarzenbacher 2006]
Subunits in Thermotoga maritima: x * 87000, recombinant MBP-tagged enzyme, SDS-PAGE, x * 52000, recombinant detagged enzyme, SDS-PAGE [Hardt 2017]
Molecular weight in Thermotoga maritima: 44589 Da (calculated from sequence) [Schwarzenbacher 2006]
pH optimum in Thermotoga maritima: 9.2 (recombinant enzyme) [Hardt 2017]
Temperature optimum in Thermotoga maritima: 90 °C (recombinant enzyme) [Hardt 2017]
Temperature range in Thermotoga maritima: 37-90 °C (the temperature dependence of the specific activity shows a large increase from 37°C to 80°C, plateauing at 90°C) [Hardt 2017]
pI in Thermotoga maritima: 5.73 (calculated from sequence) [Schwarzenbacher 2006]
Crystal structure in Thermotoga maritima: the crystal structure is determined to a nominal resolution of 2.70 A [Schwarzenbacher 2006]
Cloning in Thermotoga maritima: expression in Escherichia coli [Schwarzenbacher 2006]; recombinant expression of the enzyme as maltose-binding protein fusion in Escherichia coli strain BL21(DE3) [Hardt 2017]
Purification in Thermotoga maritima: recombinant maltose-binding protein fusion enzyme from Escherichia coli strain BL21(DE3) by amylose affinity chromatography and cleavage of the MBP-tag [Hardt 2017]
Application in Thermotoga maritima: synthesis (straightforward phosphorylation reaction by enzyme GCK and subsequent product isolation enables the preparation of enantiomerically pure D-glycerate 2-phosphate. This phosphorylation reaction, using recombinant glycerate-2-kinase, yields D-glycerate 2-phosphate in fewer reaction steps and with higher purity than chemical routes) [Hardt 2017]
Names used in Thermotoga maritima: TM1585 [Schwarzenbacher 2006, Hardt 2017]; D-glycerate 2-kinase [Hardt 2017]; GCK [Hardt 2017]; TM_1585 (locus name) [Hardt 2017]

References:
[Yoshida 1992] Yoshida, T.; Fukuta, K.; Mitsunaga, T.; Yamada, H.; Izumi, Y. Purification and characterization of glycerate kinase from a serine-producing methylotroph, Hyphomicrobium methylovorum GM2 (1992), Eur. J. Biochem., 210, 849-854.
[Noh 2006] Noh, M.; Jung, J.H.; Lee, S.B. Purification and characterization of glycerate kinase from the thermoacidophilic archaeon Thermoplasma acidophilum: an enzyme belonging to the second glycerate kinase family (2006), Biotechnol. Bioprocess Eng., 11, 344-350.
[Kehrer 2007a] Kehrer, D.; Ahmed, H.; Brinkmann, H.; Siebers, B. Glycerate kinase of the hyperthermophilic archaeon Thermoproteus tenax: new insights into the phylogenetic distribution and physiological role of members of the three different glycerate kinase classes (2007), BMC Genet., 8, 301.
[Liu 2007] Liu, B.; Hong, Y.; Wu, L.; Li, Z.; Ni, J.; Sheng, D.; Shen, Y. A unique highly thermostable 2-phosphoglycerate forming glycerate kinase from the hyperthermophilic archaeon Pyrococcus horikoshii: gene cloning, expression and characterization (2007), Extremophiles, 11, 733-739.
[Kehrer 2007b] Kehrer, D.; Ahmed, H.; Brinkmann, H.; Siebers, B. Glycerate kinase of the hyperthermophilic archaeon Thermoproteus tenax: new insights into the phylogenetic distribution and physiological role of members of the three different glycerate kinase classes (2007), BMC Genomics, 8, 301.
[Liu 2009] Liu, B.; Wu, L.; Liu, T.; Hong, Y.; Shen, Y.; Ni, J. A MOFRL family glycerate kinase from the thermophilic crenarchaeon, Sulfolobus tokodaii, with unique enzymatic properties (2009), Biotechnol. Lett., 31, 1937-1941.
[Kouril 2013] Kouril, T.; Wieloch, P.; Reimann, J.; Wagner, M.; Zaparty, M.; Albers, S.V.; Schomburg, D.; Ruoff, P.; Siebers, B. Unraveling the function of the two Entner-Doudoroff branches in the thermoacidophilic crenarchaeon Sulfolobus solfataricus P2 (2013), FEBS J., 280, 1126-1138.
[Schwarzenbacher 2006] Schwarzenbacher, R.; McMullan, D.; Krishna, S.; Xu, Q.; Miller, M.; Canaves, J.; Elsliger, M.; Floyd, R.; Grzechnik, S.; Jaroszewski, L.; Klock, H.; Koesema, E.; Kovarik, J.; Kreusch, A.; Kuhn, P.; McPhillips, T.; Morse, A.; Quijano, K.; Spraggon, G.; Stevens, R.C.; van den Bedem, H.; Wolf, G.; Hodgson, K.O.; Wooley, J.; Deacon, A.M.; Godzik, A.; Lesley, S.A.; Wilson, I.A. Crystal structure of a glycerate kinase (TM1585) from Thermotoga maritima at 2.70 A resolution reveals a new fold (2006), Proteins, 65, 243-248 .
[Hardt 2017] Hardt, N.; Kinfu, B.M.; Chow, J.; Schoenenberger, B.; Streit, W.R.; Obkircher, M.; Wohlgemuth, R. Biocatalytic asymmetric phosphorylation catalyzed by recombinant glycerate-2-kinase (2017), ChemBioChem, 18, 1518-1522 .